Pathway: FAD biosynthesis
Organism: Methanosarcina barkeri (strain Fusaro / DSM 804)

Class: Cofactor biosynthesis

Sub-pathway: FAD from FMN
Step 1 of 1: FAD synthase, gene ribL (Mbar_A2084), UniProt Q46AS7, EC 2.7.7.2
  FMN + ATP + H(+) = FAD + diphosphate [RHEA:17237]
  Cofactors: a divalent metal cation
  Function: Catalyzes the transfer of the AMP portion of ATP to flavin mononucleotide (FMN) to produce flavin adenine dinucleotide (FAD) coenzyme.
  Evidence for the pathway: by sequence model
